Source: MetaCyc pathway diagram

Processes:
1. dTTP + α-D-glucopyranose 1-phosphate + H+ <=> diphosphate + dTDP-α-D-glucose
   catalysed by: MegL; OleS; glucose-1-phosphate thymidylyltransferase; JadQ; Gtt; RfbA; GerD; NovV; DnmL; RmlA; RfbA (needs or is activated by Mg2+) (inhibited by dTDP-α-D-glucose, UDP-D-glucose, dTDP-β-L-rhamnose, diphosphate); MtmD; RffH
2. dTDP-α-D-glucose => dTDP-4-dehydro-6-deoxy-α-D-glucopyranose + H2O
   catalysed by: GerE; RffG; NovT; MegM; OleE; DnmM; RfbB (needs or is activated by NAD+) (inhibited by TDP-6-deoxy-D-glucose, R'C(R)SH); MtmE; Gdh (needs or is activated by NAD+) (inhibited by dTDP, dTTP); dTDP-glucose-4,6-dehydratase; JadT; RmlB; RavE; Gdh (needs or is activated by NAD+); DesIV; dTDP-glucose 4,6-dehydratase
3. dTDP-4-dehydro-6-deoxy-α-D-glucopyranose => dTDP-4-dehydro-β-L-rhamnose
   catalysed by: NovW; Epi; DnmU; RfbC; dTDP-4-dehydro-6-deoxy-glucose-3,5-epimerase
4. dTDP-4-dehydro-β-L-rhamnose + H+ + NADPH => NADP+ + dTDP-β-L-rhamnose
   catalysed by: Kre; dTDP-4-dehydrorhamnose reductase; RfbD

Pathway name: dTDP-β-L-rhamnose biosynthesis

Identifier: DTDPRHAMSYN-PWY
